# activator of apoptosis harakiri
KEGG ortholog K02512
Symbol: HRK

[Pathways]
  Apoptosis (map04210)

[Genes in model organisms]
  Homo sapiens (human): HRK
  Mus musculus (house mouse): Hrk
  Rattus norvegicus (rat): Hrk
